Vav1 Sustains the Expression of Insulin, PDX1 and miR-375 During Differentiation of hiPSCs to B Cells: A Potential Target to Improve the In Vitro Generation of Insulin-Producing Cells
Vav1 Sustains the Expression of Insulin, PDX1 and miR-375 During Differentiation of hiPSCs to β Cells: A Potential Target to Improve the In Vitro Generation of Insulin-Producing Cells. Marina Pierantoni, et al. Tissue Eng Regen Med. 2026 Feb;23(2). PMC12855714, F7

Schematic representation of the molecular pathway potentially regulated by Vav1 during the transition from pancreatic endocrine progenitors to insulin-producing cells

Automatic matches of the figure's words to Homo sapiens gene names (unchecked): PDX1, VAV1, PDK1
